Enzyme: SYK (spleen associated tyrosine kinase)
Organism: Homo sapiens
Source: iPTMnet

Substrates (phosphorylation sites) (32):
- BLNK (B cell linker): Y178 (neXtProt); Y189 (neXtProt); Y72 (neXtProt); Y84 (neXtProt); Y96 (neXtProt); Y178 (SIGNOR); Y72 (SIGNOR); Y84 (SIGNOR); Y96 (SIGNOR); Y178 (UniProt); Y189 (UniProt); Y72 (UniProt); Y84 (UniProt); Y96 (UniProt); PMID 12456653, 9697839
- BTK (Bruton tyrosine kinase): Y551 (HPRD); Y551 (neXtProt); Y551 (SIGNOR); Y551 (UniProt); PMID 11226282, 11598012, 8629002, 8630736
- CBL (Cbl proto-oncogene): Y700 (neXtProt); Y731 (neXtProt); Y774 (neXtProt); PMID 9525940, 9535867
- CD79A (CD79a molecule): S203 (neXtProt); S197 (RLIMS-P); PMID 20940318, 7538118
- CDC25C (cell division cycle 25C): S216 (RLIMS-P); PMID 25506060
- CFTR (CF transmembrane conductance regulator): Y512 (neXtProt); PMID 21930781
- DEPTOR (DEP domain containing MTOR interacting protein): Y289 (UniProt); PMID 34634301
- FCGR2A (Fc gamma receptor IIa): Y280 (HPRD); Y287 (HPRD); Y303 (HPRD); Y281 (neXtProt); Y304 (neXtProt); PMID 8756631
- FCGR2C (Fc gamma receptor IIc (gene/pseudogene)): Y287 (neXtProt); Y310 (neXtProt); PMID 8756631
- HCLS1 (hematopoietic cell-specific Lyn substrate 1): Y378 (HPRD); Y397 (HPRD); Y378 (neXtProt); Y397 (neXtProt); Y378 (SIGNOR); Y397 (SIGNOR); PMID 9104825, 16782030
- IKZF1 (IKAROS family zinc finger 1): S361 (SIGNOR); S364 (SIGNOR); PMID 23071339
- IL15RA (interleukin 15 receptor subunit alpha): Y227 (HPRD); Y227 (SIGNOR); PMID 11714793
- LAX1 (lymphocyte transmembrane adaptor 1): Y193 (SIGNOR); Y268 (SIGNOR); Y294 (SIGNOR); Y373 (SIGNOR); PMID 12359715
- LCK (LCK proto-oncogene, Src family tyrosine kinase): Y192 (HPRD); Y192 (RLIMS-P); Y192 (SIGNOR); PMID 16497976, 19664994, 8798764, 7518561
- LCP2 (lymphocyte cytosolic protein 2): Y113 (neXtProt); Y128 (neXtProt); PMID 15388330, 22267732, 8702662
- MAP4K1 (mitogen-activated protein kinase kinase kinase kinase 1): Y381 (HPRD); Y381 (SIGNOR); PMID 11514608
- MAPT (microtubule associated protein tau): Y18 (neXtProt); Y18 (SIGNOR); PMID 18070606
- NFKBIA (NFKB inhibitor alpha): Y42 (RLIMS-P); PMID 24101387
- PIP5K1B (phosphatidylinositol-4-phosphate 5-kinase type 1 beta): Y105 (neXtProt); PMID 19553680
- PLCG1 (phospholipase C gamma 1): Y771 (HPRD); Y783 (HPRD); Y771 (neXtProt); Y783 (neXtProt); Y771 (SIGNOR); Y783 (SIGNOR); Y771 (UniProt); Y783 (UniProt); PMID 15144186, 16497976, 1689310, 17016520, 17389395, 20068231, 7682059, 8657103, 8885868, 11564877
- PLCG2 (phospholipase C gamma 2): Y759 (neXtProt); PMID 14656219
- PRKCA (protein kinase C alpha): Y658 (HPRD); Y658 (neXtProt); Y658 (SIGNOR); PMID 12881490, 20068231
- PRKCB (protein kinase C beta): Y662 (neXtProt); PMID 12881490
- PYCARD (PYD and CARD domain containing): Y146 (RLIMS-P); Y187 (RLIMS-P); PMID 25605870
- SH3BP2 (SH3 domain binding protein 2): Y174 (HPRD); Y183 (HPRD); Y448 (HPRD); Y174 (neXtProt); Y183 (neXtProt); Y448 (neXtProt); PMID 12709437, 11390470
- SHC1 (SHC adaptor protein 1): Y349 (HPRD); Y350 (HPRD); Y239 (HPRD); Y240 (HPRD); Y349 (SIGNOR); Y350 (SIGNOR); Y427 (SIGNOR); PMID 15688026, 16497976, 17016520, 17389395, 19901323, 20068231, 9685404, 10482988, 9388490, 9710204, 9096689
- SLC4A1 (solute carrier family 4 member 1 (Diego blood group)): Y21 (HPRD); Y359 (HPRD); Y8 (HPRD); Y904 (HPRD); Y21 (neXtProt); Y8 (neXtProt); Y21 (SIGNOR); Y8 (SIGNOR); PMID 10942405, 1998697, 2065070
- SNCA (synuclein alpha): Y125 (HPRD); Y133 (HPRD); Y136 (HPRD); Y108 (HPRD); Y125 (neXtProt); Y133 (neXtProt); Y136 (neXtProt); Y125 (SIGNOR); Y133 (SIGNOR); Y136 (SIGNOR); PMID 11162638, 11744621, 12096713
- SYK (spleen associated tyrosine kinase): Y131 (HPRD); Y323 (HPRD); Y348 (HPRD); Y352 (HPRD); Y525 (HPRD); Y526 (HPRD); Y131 (SIGNOR); Y323 (SIGNOR); Y348 (SIGNOR); Y352 (SIGNOR); Y525 (SIGNOR); Y526 (SIGNOR); Y525 (UniProt); PMID 9820500, 16497976, 17016520, 17389395, 20058876, 9857068, 8657103, 21469132
- TUBA4A (tubulin alpha 4a): Y432 (HPRD); Y432 (SIGNOR); PMID 8617742, 9490415
- TYROBP (transmembrane immune signaling adaptor TYROBP): Y102 (HPRD); Y91 (HPRD); Y101 (HPRD); Y90 (HPRD); PMID 9490415
- VAV1 (vav guanine nucleotide exchange factor 1): Y174 (neXtProt); PMID 21606197, 8986718
